Zinc transporter ZIP11 (gene SLC39A11, UniProt Q8N1S5, HMDBP11944, locus 17q21.31); also called Solute carrier family 39 member 11, Zrt- and Irt-like protein 11, ZIP-11

Organism: Homo sapiens
Specific function: May act as a zinc-influx transporter (By similarity).

Gene Ontology
Biological process: zinc ion transport
Cellular component: integral to membrane
Molecular function: metal ion transmembrane transporter activity